Organism: Homo sapiens
Source: CPAD, pathway

Members (3):
- ARHGDIA, FLI1, ROBO1

Category: Rho1 pathway